ternatin C5 biosynthesis

Organisms with evidence: Chrysanthemum x morifolium
Source: MetaCyc

Identifier: PWY-5295
Pathway class: Anthocyanin Biosynthesis
Part of: superpathway of anthocyanin biosynthesis (from delphinidin 3-O-glucoside)
Linked pathways: delphinidin-3-O-β-D-glucoside -> anthocyanin biosynthesis (delphinidin 3-O-glucoside)
Expected taxonomic range: Magnoliopsida
Expected taxonomic range: Magnoliopsida

Steps:
1. delphinidin-3-O-β-D-glucoside + malonyl-CoA => delphinidin 3-O-(6''-O-malonyl)-β-glucoside + coenzyme A (EC 2.3.1.171; RXN-8206)
   enzyme: anthocyanin 3-O-β-glucoside-6''-O-malonyltransferase, gene not recorded
   enzyme: delphnidin 3-O-glucoside 6"-O-malonyltransferase [Chrysanthemum x morifolium], encoded by 3MaT1 (Q6WB13)
   enzyme: delphinidin 3-O-glucoside 6"-O-malonyltransferase [Chrysanthemum x morifolium], encoded by 3MaT2 (Q6WB12)
2. UDP-α-D-glucose + delphinidin 3-O-(6''-O-malonyl)-β-glucoside => delphinidin-3-O-(6''-O-malonyl)-β-glucoside-3'-O-β-glucoside + UDP + H+ (EC 2.4.1.249; RXN-8208)
   enzyme: anthocyanin 3'-O-glucosyltransferase, gene not recorded (protein delphinidin 3',5'-O-glucosyltransferase)
3. UDP-α-D-glucose + delphinidin-3-O-(6''-O-malonyl)-β-glucoside-3'-O-β-glucoside => ternatin C5 + UDP + H+ (EC 2.4.1.249; RXN-8209)
   enzyme: delphinidin 3',5'-O-glucosyltransferase, gene not recorded

Genes (2): 3MaT1, 3MaT2
